Maml3 (MGI:MGI:2389461)
Organism: Mus musculus
Type: Gene Ontology causal activity model

Annotated activities:
- Maml3 acts causally upstream of or within positive regulation of transcription by RNA polymerase II [sequence orthology: PMID 12370315]
- Maml3 has transcription coactivator activity [sequence orthology: PMID 12370315]
Other statements:
- Maml3 (located in nucleus) [sequence orthology: PMID 12370315]